Cyclosporine (part 4 of 7)
Homo sapiens, Comparative Toxicogenomics Database, MeSH D016572

- Cyclosporine promotes the reaction [Paclitaxel results in increased phosphorylation of and results in decreased activity of BCL2 protein] (PMID 12086014)
- [Palmitic Acid co-treated with Cyclosporine] results in increased expression of BCL2 protein (PMID 40023272)
- [Glycochenodeoxycholic Acid co-treated with Deoxycholic Acid co-treated with Chenodeoxycholic Acid co-treated with Glycodeoxycholic Acid co-treated with Glycocholic Acid co-treated with Cyclosporine] results in increased expression of BCL2L1 mRNA (PMID 33819548)
- Cyclosporine inhibits the reaction [9-bromo-5-(4,5-dimethoxy-1,3-dihydroisobenzofuran-1-yl)-4-methoxy-6-methyl-5,6,7,8-tetrahydro-(1,3)-dioxolo(4,5-g)isoquinoline results in increased expression of BECN1 protein] (PMID 20404319)
- Cyclosporine inhibits the reaction [quinone results in increased expression of BECN1 protein] (PMID 29567065)
- Cyclosporine inhibits the reaction [Palmitic Acid results in increased expression of BNIP3 protein] (PMID 40023272)
- [Cyclosporine co-treated with Cholic Acids] affects the expression of C1QB mRNA (PMID 27344345)
- [Glycochenodeoxycholic Acid co-treated with Deoxycholic Acid co-treated with Chenodeoxycholic Acid co-treated with Glycodeoxycholic Acid co-treated with Glycocholic Acid co-treated with Cyclosporine] results in decreased expression of CACNA2D1 mRNA (PMID 33819548)
- 4-phenylbutyric acid inhibits the reaction [Cyclosporine results in increased cleavage of CASP3 protein] (PMID 35033536)
- cobaltous chloride inhibits the reaction [Cyclosporine results in increased cleavage of and results in increased activity of CASP3 protein] (PMID 22343435)
- Cyclosporine inhibits the reaction [arsenite results in increased activity of CASP3 protein] (PMID 35964836)
- Cyclosporine inhibits the reaction [[brucine results in increased activity of CASP9 protein] which results in increased activity of CASP3 protein] (PMID 16443926)
- Cyclosporine inhibits the reaction [FAS protein results in increased activity of CASP3 protein] (PMID 15548389)
- Cyclosporine inhibits the reaction [flubendazole results in increased cleavage of CASP3 protein] (PMID 32652169)
- Cyclosporine inhibits the reaction [Mustard Gas results in increased cleavage of and results in increased activity of CASP3 protein] (PMID 16935404)
- Cyclosporine inhibits the reaction [Paraoxon results in increased activity of CASP3 protein] (PMID 11032765)
- Cyclosporine inhibits the reaction [Parathion results in increased activity of CASP3 protein] (PMID 11032765)
- Cyclosporine inhibits the reaction [Reactive Oxygen Species results in increased activity of CASP3 protein] (PMID 26884717)
- Cyclosporine inhibits the reaction [Thapsigargin results in increased activity of CASP3 protein] (PMID 12871656)
- Cyclosporine inhibits the reaction [triphenyl phosphite results in increased activity of CASP3 protein] (PMID 11032765)
- Cyclosporine inhibits the reaction [Zinc Oxide analog results in increased activity of CASP3 protein] (PMID 27544635)
- Cyclosporine results in increased cleavage of and results in increased activity of CASP3 protein (PMID 22343435)
- Palmitic Acid promotes the reaction [Cyclosporine results in increased activity of CASP3 protein] (PMID 22700542)
- ursodoxicoltaurine inhibits the reaction [Cyclosporine results in increased cleavage of CASP3 protein] (PMID 35033536)
- Palmitic Acid promotes the reaction [Cyclosporine results in increased activity of CASP7 protein] (PMID 22700542)
- Cyclosporine inhibits the reaction [FAS protein results in increased activity of CASP8 protein] (PMID 15548389)
- [Cyclosporine co-treated with NGF protein] results in increased activity of CASP9 protein (PMID 24244623)
- Cyclosporine inhibits the reaction [brucine results in increased activity of and results in increased cleavage of CASP9 protein] (PMID 16443926)
- Cyclosporine inhibits the reaction [FAS protein results in increased activity of CASP9 protein] (PMID 15548389)
- Cyclosporine inhibits the reaction [quinone results in increased expression of CASP9 protein] (PMID 29567065)
- Cyclosporine inhibits the reaction [Reactive Oxygen Species results in increased activity of CASP9 protein] (PMID 26884717)
- Cyclosporine inhibits the reaction [Zinc Oxide analog results in increased activity of CASP9 protein] (PMID 27544635)
- NGFR protein affects the reaction [[Cyclosporine co-treated with NGF protein] results in increased activity of CASP9 protein] (PMID 24244623)
- [Cyclosporine co-treated with Cholic Acids] affects the expression of CAT mRNA (PMID 27344345)
- [Cyclosporine co-treated with Glycochenodeoxycholic Acid co-treated with Deoxycholic Acid co-treated with Chenodeoxycholic Acid co-treated with Glycodeoxycholic Acid co-treated with Glycocholic Acid] results in decreased expression of CAT mRNA (PMID 32152650)
- Cyclosporine inhibits the reaction [Iron-Dextran Complex results in decreased activity of CAT protein] (PMID 32135237)
- [Cyclosporine co-treated with Glycochenodeoxycholic Acid co-treated with Deoxycholic Acid co-treated with Chenodeoxycholic Acid co-treated with Glycodeoxycholic Acid co-treated with Glycocholic Acid] results in decreased expression of CBR1 mRNA (PMID 32152650)
- Cyclosporine inhibits the reaction [lipopolysaccharide, E coli O55-B5 results in increased secretion of CCL2 protein] (PMID 36416909)
- Cyclosporine inhibits the reaction [lipopolysaccharide, E coli O55-B5 results in increased secretion of CCL3 protein] (PMID 36416909)
- [Cyclosporine co-treated with Cholic Acids] affects the expression of CCN2 mRNA (PMID 27344345)
- [Cyclosporine co-treated with NGF protein] results in decreased expression of CCND1 mRNA (PMID 24244623)
- [Cyclosporine co-treated with NGF protein] results in decreased expression of CCND1 protein (PMID 24244623)
- Cyclosporine inhibits the reaction [sodium arsenite results in increased expression of CCND1 protein] (PMID 29528074)
- [Cyclosporine co-treated with Glycochenodeoxycholic Acid co-treated with Deoxycholic Acid co-treated with Chenodeoxycholic Acid co-treated with Glycodeoxycholic Acid co-treated with Glycocholic Acid] results in increased expression of CCR2 mRNA (PMID 32152650)
- [Cyclosporine co-treated with Cholic Acids] affects the expression of CD55 mRNA (PMID 27344345)
- 4-(5-benzo(1,3)dioxol-5-yl-4-pyridin-2-yl-1H-imidazol-2-yl)benzamide inhibits the reaction [Cyclosporine results in decreased expression of CDH1 protein] (PMID 22416070)
- [Cyclosporine co-treated with NGF protein] promotes the reaction [SP1 protein binds to CDKN1A promoter] (PMID 24244623)
- [Cyclosporine co-treated with NGF protein] results in increased expression of CDKN1A mRNA (PMID 24244623)
- [Cyclosporine co-treated with Palmitic Acid] results in decreased expression of CDKN1A protein (PMID 40023272)
- Plicamycin inhibits the reaction [[Cyclosporine co-treated with NGF protein] results in increased expression of CDKN1A mRNA] (PMID 24244623)
- Cyclosporine inhibits the reaction [Palmitic Acid results in increased expression of CDKN2A protein] (PMID 40023272)
- [Cyclosporine co-treated with Cholic Acids] affects the expression of CES2 mRNA (PMID 27344345)
- [Cyclosporine co-treated with Cholic Acids] affects the expression of CFH mRNA (PMID 27344345)
- [Glycochenodeoxycholic Acid co-treated with Deoxycholic Acid co-treated with Chenodeoxycholic Acid co-treated with Glycodeoxycholic Acid co-treated with Glycocholic Acid co-treated with Cyclosporine] results in decreased expression of CHI3L1 mRNA (PMID 33819548)
- [Cyclosporine co-treated with Cholic Acids] affects the expression of COL3A1 mRNA (PMID 27344345)
- [Cyclosporine co-treated with 1,2-bis(2-aminophenoxy)ethane N,N,N',N'-tetraacetic acid acetoxymethyl ester co-treated with Egtazic Acid] inhibits the reaction [COL6A3 gene mutant form results in increased susceptibility to Rotenone] (PMID 18435905)
- Cyclosporine inhibits the reaction [COL6A3 gene mutant form results in increased susceptibility to Rotenone] (PMID 18435905)
- Cyclosporine inhibits the reaction [Arsenic Trioxide results in decreased expression of COX4I1 protein] (PMID 27318970)
- [Cyclosporine co-treated with Glycochenodeoxycholic Acid co-treated with Deoxycholic Acid co-treated with Chenodeoxycholic Acid co-treated with Glycodeoxycholic Acid co-treated with Glycocholic Acid] results in increased expression of CSF1 mRNA (PMID 32152650)
- [Glycochenodeoxycholic Acid co-treated with Deoxycholic Acid co-treated with Chenodeoxycholic Acid co-treated with Glycodeoxycholic Acid co-treated with Glycocholic Acid co-treated with Cyclosporine] results in increased expression of CTTN mRNA (PMID 33819548)
- Cyclosporine inhibits the reaction [Histamine results in increased expression of CXCL8 mRNA] (PMID 9609743)
- Cyclosporine inhibits the reaction [lipopolysaccharide, E coli O55-B5 results in increased secretion of CXCL8 protein] (PMID 36416909)
- Ramipril inhibits the reaction [Cyclosporine results in increased expression of CYBA mRNA] (PMID 12352326)
- Cyclosporine inhibits the reaction [1-Methyl-4-phenylpyridinium affects the localization of CYCS protein] (PMID 15985439)
- [Cyclosporine co-treated with Glycochenodeoxycholic Acid co-treated with Deoxycholic Acid co-treated with Chenodeoxycholic Acid co-treated with Glycodeoxycholic Acid co-treated with Glycocholic Acid] results in increased expression of CYLD mRNA (PMID 32152650)
- [Glycochenodeoxycholic Acid co-treated with Deoxycholic Acid co-treated with Chenodeoxycholic Acid co-treated with Glycodeoxycholic Acid co-treated with Glycocholic Acid co-treated with Cyclosporine] results in decreased expression of CYP1A2 mRNA (PMID 33819548)
- [Cyclosporine co-treated with Cholic Acids] affects the expression of CYP27A1 mRNA (PMID 27344345)
- [Cyclosporine co-treated with Sirolimus] results in decreased activity of CYP27A1 protein (PMID 17516993)
- [Cyclosporine results in decreased expression of CYP27A1 protein] which affects the abundance of Cholic Acids (PMID 26198044)
- [Glycochenodeoxycholic Acid co-treated with Deoxycholic Acid co-treated with Chenodeoxycholic Acid co-treated with Glycodeoxycholic Acid co-treated with Glycocholic Acid co-treated with Cyclosporine] results in decreased expression of CYP27A1 mRNA (PMID 33819548)
- [Glycochenodeoxycholic Acid co-treated with Deoxycholic Acid co-treated with Chenodeoxycholic Acid co-treated with Glycodeoxycholic Acid co-treated with Glycocholic Acid co-treated with Cyclosporine] results in decreased expression of CYP2A6 mRNA (PMID 33819548)
- [Cyclosporine co-treated with Glycochenodeoxycholic Acid co-treated with Deoxycholic Acid co-treated with Chenodeoxycholic Acid co-treated with Glycodeoxycholic Acid co-treated with Glycocholic Acid] results in decreased expression of CYP2B6 mRNA (PMID 32152650)
- [Glycochenodeoxycholic Acid co-treated with Deoxycholic Acid co-treated with Chenodeoxycholic Acid co-treated with Glycodeoxycholic Acid co-treated with Glycocholic Acid co-treated with Cyclosporine] results in decreased expression of CYP2C18 mRNA (PMID 33819548)
- [Glycochenodeoxycholic Acid co-treated with Deoxycholic Acid co-treated with Chenodeoxycholic Acid co-treated with Glycodeoxycholic Acid co-treated with Glycocholic Acid co-treated with Cyclosporine] results in decreased expression of CYP2C19 mRNA (PMID 33819548)
- CYP2C8 protein affects the oxidation of Cyclosporine (PMID 7870052)
- [Glycochenodeoxycholic Acid co-treated with Deoxycholic Acid co-treated with Chenodeoxycholic Acid co-treated with Glycodeoxycholic Acid co-treated with Glycocholic Acid co-treated with Cyclosporine] results in decreased expression of CYP2C9 mRNA (PMID 33819548)
- [Cyclosporine co-treated with Glycochenodeoxycholic Acid co-treated with Deoxycholic Acid co-treated with Chenodeoxycholic Acid co-treated with Glycodeoxycholic Acid co-treated with Glycocholic Acid] results in decreased expression of CYP3A4 mRNA (PMID 32152650)
- Cyclosporine inhibits the reaction [CYP3A4 protein results in decreased methylation of Etoposide] (PMID 8114683)
- Cyclosporine inhibits the reaction [CYP3A4 protein results in decreased methylation of Teniposide] (PMID 8114683)
- Cyclosporine promotes the reaction [CYP3A4 protein results in increased oxidation of 7-benzyloxy-4-trifluoromethylcoumarin] (PMID 19299527)
- CYP3A4 protein affects the metabolism of Cyclosporine (PMID 15286053, 15450954, 15964336)
- CYP3A4 protein results in increased metabolism of Cyclosporine (PMID 20599501)
- CYP3A5 protein affects the metabolism of Cyclosporine (PMID 15450954, 15454731, 15808586)
- CYP3A5 protein polymorphism affects the metabolism of Cyclosporine (PMID 15808586)
- [Glycochenodeoxycholic Acid co-treated with Deoxycholic Acid co-treated with Chenodeoxycholic Acid co-treated with Glycodeoxycholic Acid co-treated with Glycocholic Acid co-treated with Cyclosporine] results in decreased expression of CYP3A5 mRNA (PMID 33819548)
- [Cyclosporine co-treated with Glycochenodeoxycholic Acid co-treated with Deoxycholic Acid co-treated with Chenodeoxycholic Acid co-treated with Glycodeoxycholic Acid co-treated with Glycocholic Acid] results in decreased expression of CYP7A1 mRNA (PMID 32152650)
- [Cyclosporine results in decreased expression of CYP7A1 protein] which affects the abundance of Cholic Acids (PMID 26198044)
- [Glycochenodeoxycholic Acid co-treated with Deoxycholic Acid co-treated with Chenodeoxycholic Acid co-treated with Glycodeoxycholic Acid co-treated with Glycocholic Acid co-treated with Cyclosporine] results in decreased expression of CYP7B1 mRNA (PMID 33819548)
- [Cyclosporine co-treated with Cholic Acids] affects the expression of CYP8B1 mRNA (PMID 27344345)
- [Cyclosporine results in decreased expression of CYP8B1 protein] which affects the abundance of Cholic Acids (PMID 26198044)
- [Glycochenodeoxycholic Acid co-treated with Deoxycholic Acid co-treated with Chenodeoxycholic Acid co-treated with Glycodeoxycholic Acid co-treated with Glycocholic Acid co-treated with Cyclosporine] results in decreased expression of CYP8B1 mRNA (PMID 33819548)
- 4-phenylbutyric acid inhibits the reaction [Cyclosporine results in increased expression of and affects the localization of DDIT3 protein] (PMID 35033536)
- [Cyclosporine co-treated with Cholic Acids] affects the expression of DDIT3 mRNA (PMID 27344345)
- [Cyclosporine co-treated with Glycochenodeoxycholic Acid co-treated with Deoxycholic Acid co-treated with Chenodeoxycholic Acid co-treated with Glycodeoxycholic Acid co-treated with Glycocholic Acid] results in increased expression of DDIT3 mRNA (PMID 32152650)
- Cyclosporine results in increased expression of and affects the localization of DDIT3 protein (PMID 35033536)
- EIF2AK3 protein affects the reaction [Cyclosporine results in increased expression of DDIT3 protein] (PMID 35033536)
- ursodoxicoltaurine inhibits the reaction [Cyclosporine results in increased expression of and affects the localization of DDIT3 protein] (PMID 35033536)
- [Cyclosporine co-treated with Cholic Acids] affects the expression of DHCR24 mRNA (PMID 27344345)
- [Cyclosporine co-treated with Cholic Acids] affects the expression of DHCR7 mRNA (PMID 27344345)
- [Cyclosporine co-treated with Glycochenodeoxycholic Acid co-treated with Deoxycholic Acid co-treated with Chenodeoxycholic Acid co-treated with Glycodeoxycholic Acid co-treated with Glycocholic Acid] results in increased expression of DNAJB1 mRNA (PMID 32152650)
- [Cyclosporine co-treated with Cholic Acids] affects the expression of DNAJB11 mRNA (PMID 27344345)
- [Cyclosporine co-treated with Glycochenodeoxycholic Acid co-treated with Deoxycholic Acid co-treated with Chenodeoxycholic Acid co-treated with Glycodeoxycholic Acid co-treated with Glycocholic Acid] results in increased expression of DNAJB11 mRNA (PMID 32152650)
- [Cyclosporine co-treated with Glycochenodeoxycholic Acid co-treated with Deoxycholic Acid co-treated with Chenodeoxycholic Acid co-treated with Glycodeoxycholic Acid co-treated with Glycocholic Acid] results in increased expression of DNAJB6 mRNA (PMID 32152650)
- [Cyclosporine co-treated with Cholic Acids] affects the expression of DNAJB9 mRNA (PMID 27344345)
- [Cyclosporine co-treated with Glycochenodeoxycholic Acid co-treated with Deoxycholic Acid co-treated with Chenodeoxycholic Acid co-treated with Glycodeoxycholic Acid co-treated with Glycocholic Acid] results in increased expression of DNAJB9 mRNA (PMID 32152650)
- [Glycochenodeoxycholic Acid co-treated with Deoxycholic Acid co-treated with Chenodeoxycholic Acid co-treated with Glycodeoxycholic Acid co-treated with Glycocholic Acid co-treated with Cyclosporine] results in increased expression of DNAJB9 mRNA (PMID 33819548)
- [Cyclosporine co-treated with Cholic Acids] affects the expression of DNAJC1 mRNA (PMID 27344345)
- [Cyclosporine co-treated with Glycochenodeoxycholic Acid co-treated with Deoxycholic Acid co-treated with Chenodeoxycholic Acid co-treated with Glycodeoxycholic Acid co-treated with Glycocholic Acid] results in increased expression of DNAJC1 mRNA (PMID 32152650)
- [Cyclosporine co-treated with Cholic Acids] affects the expression of DNAJC10 mRNA (PMID 27344345)
- [Cyclosporine co-treated with Glycochenodeoxycholic Acid co-treated with Deoxycholic Acid co-treated with Chenodeoxycholic Acid co-treated with Glycodeoxycholic Acid co-treated with Glycocholic Acid] results in increased expression of DNAJC10 mRNA (PMID 32152650)
- [Glycochenodeoxycholic Acid co-treated with Deoxycholic Acid co-treated with Chenodeoxycholic Acid co-treated with Glycodeoxycholic Acid co-treated with Glycocholic Acid co-treated with Cyclosporine] results in increased expression of DNAJC12 mRNA (PMID 33819548)
- [Cyclosporine co-treated with Glycochenodeoxycholic Acid co-treated with Deoxycholic Acid co-treated with Chenodeoxycholic Acid co-treated with Glycodeoxycholic Acid co-treated with Glycocholic Acid] results in increased expression of DNAJC16 mRNA (PMID 32152650)
- [Cyclosporine co-treated with Glycochenodeoxycholic Acid co-treated with Deoxycholic Acid co-treated with Chenodeoxycholic Acid co-treated with Glycodeoxycholic Acid co-treated with Glycocholic Acid] results in increased expression of DNAJC18 mRNA (PMID 32152650)
- [Cyclosporine co-treated with Glycochenodeoxycholic Acid co-treated with Deoxycholic Acid co-treated with Chenodeoxycholic Acid co-treated with Glycodeoxycholic Acid co-treated with Glycocholic Acid] results in decreased expression of DNAJC19 mRNA (PMID 32152650)
- [Cyclosporine co-treated with Glycochenodeoxycholic Acid co-treated with Deoxycholic Acid co-treated with Chenodeoxycholic Acid co-treated with Glycodeoxycholic Acid co-treated with Glycocholic Acid] results in increased expression of DNAJC21 mRNA (PMID 32152650)
- [Cyclosporine co-treated with Glycochenodeoxycholic Acid co-treated with Deoxycholic Acid co-treated with Chenodeoxycholic Acid co-treated with Glycodeoxycholic Acid co-treated with Glycocholic Acid] results in increased expression of DNAJC3 mRNA (PMID 32152650)
- [Cyclosporine co-treated with Glycochenodeoxycholic Acid co-treated with Deoxycholic Acid co-treated with Chenodeoxycholic Acid co-treated with Glycodeoxycholic Acid co-treated with Glycocholic Acid] results in increased expression of DNAJC6 mRNA (PMID 32152650)
- [Cyclosporine co-treated with Glycochenodeoxycholic Acid co-treated with Deoxycholic Acid co-treated with Chenodeoxycholic Acid co-treated with Glycodeoxycholic Acid co-treated with Glycocholic Acid] results in decreased expression of DNAJC9 mRNA (PMID 32152650)
- [4-(2-phenyl-5,7-bis(trifluoromethyl)pyrazolo(1,5-a)pyrimidin-3-yl)phenol co-treated with Cyclosporine] inhibits the reaction [bisphenol F results in decreased phosphorylation of DNM1L protein] (PMID 34023961)
- Cyclosporine inhibits the reaction [bisphenol F results in decreased phosphorylation of DNM1L protein] (PMID 34023961)
- Cyclosporine promotes the reaction [Estradiol results in increased phosphorylation of DNM1L protein] (PMID 34023961)
- [Cyclosporine co-treated with Cholic Acids] affects the expression of EBP mRNA (PMID 27344345)
- Cyclosporine results in increased expression of and results in increased secretion of EEF1G protein (PMID 24980261)
- [Cyclosporine co-treated with Glycochenodeoxycholic Acid co-treated with Deoxycholic Acid co-treated with Chenodeoxycholic Acid co-treated with Glycodeoxycholic Acid co-treated with Glycocholic Acid] results in decreased expression of ENC1 mRNA (PMID 32152650)
- Cyclosporine results in increased expression of and results in increased secretion of ENO1 protein (PMID 26259607)
- [Cyclosporine co-treated with Glycochenodeoxycholic Acid co-treated with Deoxycholic Acid co-treated with Chenodeoxycholic Acid co-treated with Glycodeoxycholic Acid co-treated with Glycocholic Acid] results in decreased expression of EPHX1 mRNA (PMID 32152650)
- EVA1A protein inhibits the reaction [[1-Methyl-4-phenylpyridinium co-treated with Cyclosporine] results in increased expression of TOMM20 protein] (PMID 36078115)
- [Cyclosporine co-treated with Cholic Acids] affects the expression of FASN mRNA (PMID 27344345)
- [Cyclosporine co-treated with Cholic Acids] affects the expression of FBP1 mRNA (PMID 27344345)
- [Cyclosporine co-treated with Cholic Acids] affects the expression of FDFT1 mRNA (PMID 27344345)
- [Cyclosporine co-treated with Cholic Acids] affects the expression of FDPS mRNA (PMID 27344345)
- [Cyclosporine co-treated with Cholic Acids] affects the expression of FETUB mRNA (PMID 27344345)
- [Cyclosporine co-treated with Cholic Acids] affects the expression of FGF2 mRNA (PMID 27344345)
- [Cyclosporine co-treated with Glycochenodeoxycholic Acid co-treated with Deoxycholic Acid co-treated with Chenodeoxycholic Acid co-treated with Glycodeoxycholic Acid co-treated with Glycocholic Acid] results in decreased expression of FKBP5 mRNA (PMID 32152650)
- [Cyclosporine co-treated with Glycochenodeoxycholic Acid co-treated with Deoxycholic Acid co-treated with Chenodeoxycholic Acid co-treated with Glycodeoxycholic Acid co-treated with Glycocholic Acid] results in decreased expression of FMO1 mRNA (PMID 32152650)
- [Cyclosporine co-treated with Glycochenodeoxycholic Acid co-treated with Deoxycholic Acid co-treated with Chenodeoxycholic Acid co-treated with Glycodeoxycholic Acid co-treated with Glycocholic Acid] results in increased expression of FOSL1 mRNA (PMID 32152650)
- [Cyclosporine co-treated with Cholic Acids] affects the expression of GADD45A mRNA (PMID 27344345)
- [Glycochenodeoxycholic Acid co-treated with Deoxycholic Acid co-treated with Chenodeoxycholic Acid co-treated with Glycodeoxycholic Acid co-treated with Glycocholic Acid co-treated with Cyclosporine] results in increased expression of GGT1 mRNA (PMID 33819548)
- Cyclosporine results in increased expression of and affects the localization of GJB1 protein (PMID 40024757)
- [Glycochenodeoxycholic Acid co-treated with Deoxycholic Acid co-treated with Chenodeoxycholic Acid co-treated with Glycodeoxycholic Acid co-treated with Glycocholic Acid co-treated with Cyclosporine] results in decreased expression of GJB1 mRNA (PMID 33819548)
- [Glycochenodeoxycholic Acid co-treated with Deoxycholic Acid co-treated with Chenodeoxycholic Acid co-treated with Glycodeoxycholic Acid co-treated with Glycocholic Acid co-treated with Cyclosporine] results in decreased expression of GJB2 mRNA (PMID 33819548)
- [Glycochenodeoxycholic Acid co-treated with Deoxycholic Acid co-treated with Chenodeoxycholic Acid co-treated with Glycodeoxycholic Acid co-treated with Glycocholic Acid co-treated with Cyclosporine] results in increased expression of GK mRNA (PMID 33819548)
- [Cyclosporine co-treated with Palmitic Acid] results in increased expression of GLB1 protein (PMID 40023272)
- [Glycochenodeoxycholic Acid co-treated with Deoxycholic Acid co-treated with Chenodeoxycholic Acid co-treated with Glycodeoxycholic Acid co-treated with Glycocholic Acid co-treated with Cyclosporine] results in decreased expression of GPRC5B mRNA (PMID 33819548)
- [Glycochenodeoxycholic Acid co-treated with Deoxycholic Acid co-treated with Chenodeoxycholic Acid co-treated with Glycodeoxycholic Acid co-treated with Glycocholic Acid co-treated with Cyclosporine] results in decreased expression of GPX2 mRNA (PMID 33819548)
- [GSK3A protein co-treated with GSK3B protein] affects the reaction [Cyclosporine results in increased expression of SNAI1 protein] (PMID 22416070)
- [Cyclosporine co-treated with Cholic Acids] affects the expression of GSTA1 mRNA (PMID 27344345)
- [Cyclosporine co-treated with Glycochenodeoxycholic Acid co-treated with Deoxycholic Acid co-treated with Chenodeoxycholic Acid co-treated with Glycodeoxycholic Acid co-treated with Glycocholic Acid] results in decreased expression of GSTA1 mRNA (PMID 32152650)
- [Cyclosporine co-treated with Glycochenodeoxycholic Acid co-treated with Deoxycholic Acid co-treated with Chenodeoxycholic Acid co-treated with Glycodeoxycholic Acid co-treated with Glycocholic Acid] results in decreased expression of GSTA3 mRNA (PMID 32152650)
- [Cyclosporine co-treated with Glycochenodeoxycholic Acid co-treated with Deoxycholic Acid co-treated with Chenodeoxycholic Acid co-treated with Glycodeoxycholic Acid co-treated with Glycocholic Acid] results in decreased expression of GSTK1 mRNA (PMID 32152650)
- [Cyclosporine co-treated with Glycochenodeoxycholic Acid co-treated with Deoxycholic Acid co-treated with Chenodeoxycholic Acid co-treated with Glycodeoxycholic Acid co-treated with Glycocholic Acid] results in decreased expression of GSTM1 mRNA (PMID 32152650)
- [Cyclosporine co-treated with Glycochenodeoxycholic Acid co-treated with Deoxycholic Acid co-treated with Chenodeoxycholic Acid co-treated with Glycodeoxycholic Acid co-treated with Glycocholic Acid] results in decreased expression of GSTM2 mRNA (PMID 32152650)
- [Cyclosporine co-treated with Glycochenodeoxycholic Acid co-treated with Deoxycholic Acid co-treated with Chenodeoxycholic Acid co-treated with Glycodeoxycholic Acid co-treated with Glycocholic Acid] results in decreased expression of GSTM4 mRNA (PMID 32152650)
- Cyclosporine inhibits the reaction [[PDGFB protein binds to PDGFB protein] which results in increased expression of HAS2 mRNA] (PMID 38729283)
- [[PDGFB protein binds to PDGFB protein] which co-treated with Cyclosporine] results in decreased expression of HAS3 mRNA (PMID 38729283)
- [Cyclosporine co-treated with Cholic Acids] affects the expression of HERPUD1 mRNA (PMID 27344345)
- [Cyclosporine co-treated with Glycochenodeoxycholic Acid co-treated with Deoxycholic Acid co-treated with Chenodeoxycholic Acid co-treated with Glycodeoxycholic Acid co-treated with Glycocholic Acid] results in increased expression of HERPUD1 mRNA (PMID 32152650)
- [Glycochenodeoxycholic Acid co-treated with Deoxycholic Acid co-treated with Chenodeoxycholic Acid co-treated with Glycodeoxycholic Acid co-treated with Glycocholic Acid co-treated with Cyclosporine] results in decreased expression of HGF mRNA (PMID 33819548)
- [Cyclosporine co-treated with cobaltous chloride] results in increased expression of HIF1A protein (PMID 22343435)
- Cyclosporine inhibits the reaction [cobaltous chloride results in increased activity of HIF1A protein] (PMID 16682453)
- Cyclosporine inhibits the reaction [HIF1A protein results in decreased uptake of Cisplatin] (PMID 17066447)
- Cyclosporine inhibits the reaction [HIF1A protein results in decreased uptake of Fluorouracil] (PMID 17066447)
- Cyclosporine inhibits the reaction [IGF1 protein results in increased activity of HIF1A protein] (PMID 16682453)
- Cyclosporine inhibits the reaction [IGF1 protein results in increased expression of HIF1A protein] (PMID 16682453)
- [Glycochenodeoxycholic Acid co-treated with Deoxycholic Acid co-treated with Chenodeoxycholic Acid co-treated with Glycodeoxycholic Acid co-treated with Glycocholic Acid co-treated with Cyclosporine] results in decreased expression of HMGCR mRNA (PMID 33819548)
- [Cyclosporine co-treated with Glycochenodeoxycholic Acid co-treated with Deoxycholic Acid co-treated with Chenodeoxycholic Acid co-treated with Glycodeoxycholic Acid co-treated with Glycocholic Acid] results in increased expression of HMOX1 mRNA (PMID 32152650)
- [Glycochenodeoxycholic Acid co-treated with Deoxycholic Acid co-treated with Chenodeoxycholic Acid co-treated with Glycodeoxycholic Acid co-treated with Glycocholic Acid co-treated with Cyclosporine] results in decreased expression of HPX mRNA (PMID 33819548)
- [Glycochenodeoxycholic Acid co-treated with Deoxycholic Acid co-treated with Chenodeoxycholic Acid co-treated with Glycodeoxycholic Acid co-treated with Glycocholic Acid co-treated with Cyclosporine] results in decreased expression of HSD3B7 mRNA (PMID 33819548)
- [Cyclosporine co-treated with Glycochenodeoxycholic Acid co-treated with Deoxycholic Acid co-treated with Chenodeoxycholic Acid co-treated with Glycodeoxycholic Acid co-treated with Glycocholic Acid] results in increased expression of HSPA5 mRNA (PMID 32152650)
